AURKC (Homo sapiens): relations recorded in PhosphoSitePlus

AURKC controls phosphorylation of BIRC5 [PMID 17612487, 20427271, 21148584, 24069188, 27332895, 33710603]; H3C1 [PMID 6281254, 10856237, 10911985, 10949293, 11314006, 11784863 and 165 more]; H3C10 [PMID 6281254, 10856237, 10911985, 10949293, 11314006, 11784863 and 165 more]; H3C11 [PMID 6281254, 10856237, 10911985, 10949293, 11314006, 11784863 and 165 more]; H3C12 [PMID 6281254, 10856237, 10911985, 10949293, 11314006, 11784863 and 165 more]; H3C2 [PMID 6281254, 10856237, 10911985, 10949293, 11314006, 11784863 and 165 more]; H3C3 [PMID 6281254, 10856237, 10911985, 10949293, 11314006, 11784863 and 165 more]; H3C4 [PMID 6281254, 10856237, 10911985, 10949293, 11314006, 11784863 and 165 more]; H3C6 [PMID 6281254, 10856237, 10911985, 10949293, 11314006, 11784863 and 165 more]; H3C7 [PMID 6281254, 10856237, 10911985, 10949293, 11314006, 11784863 and 165 more]; H3C8 [PMID 6281254, 10856237, 10911985, 10949293, 11314006, 11784863 and 165 more]; INCENP [PMID 12925766, 16565220, 18669648, 18691976, 18767990, 19276368 and 16 more]; NFKBIA [PMID 7479976, 7739562, 7796813, 7878466, 8550590, 8649784 and 109 more]; TACC1 [PMID 21531210].